Reaction: dTDP-beta-L-daunosamine + Rhodosaminyl-aklavinone <-> dTDP + Daunosaminyl-rhodosaminyl-aklavinone (SABIO-RK)
MetaNetX Reaction: MNXR172384

Streptomyces galilaeus: aclacinomycin-T 2-deoxy-L-fucose transferase (EC 2.4.1.327).
  dTDP-beta-L-daunosamine + Rhodosaminyl-aklavinone => dTDP + Daunosaminyl-rhodosaminyl-aklavinone; rate law Michaelis-Menten; recombinant; pH 7.5, 25 °C; concentration(unknown compound) 5e-06 M, concentration(Rhodosaminyl-aklavinone) 3.125e-05 to 0.002 M, concentration(dTDP-beta-L-daunosamine) 0.0004 M, Km(Rhodosaminyl-aklavinone) 0.0001044 ± 9.8e-06 M
  Rhodosaminyl-aklavinone + dTDP-beta-L-daunosamine => Daunosaminyl-rhodosaminyl-aklavinone + dTDP; rate law Michaelis-Menten; recombinant; pH 7.5, 25 °C; concentration(dTDP-beta-L-daunosamine) 6.25e-05 to 0.005 M, kcat 0.035 ± 0.001667 s^-1, concentration(unknown compound) 5e-06 M, Km(dTDP-beta-L-daunosamine) 0.00094 ± 2.7e-06 M, concentration(Rhodosaminyl-aklavinone) 0.001 M
Also curated for: Streptomyces galilaeus EC 2.4.1.327 aclacinomycin-T 2-deoxy-L-fucose transferase (PMID 15078101).